Gene Expression Profiling Identifies Interferon Signalling Molecules and IGFBP3 in Human Degenerative Annulus Fibrosus
Gene Expression Profiling Identifies Interferon Signalling Molecules and IGFBP3 in Human Degenerative Annulus Fibrosus. Zepur Kazezian, et al. Sci Rep. 2015;5:15662. PMC4614807, F8

The schematic generated is representative of the figure produced by IPA ingenuity pathway analysis system that shows the most dysregulated canonical pathway, the IFN signalling pathway, identified by microarray data of human degenerative versus non-degenerative annulus fibrosus. Several genes found dysregulated in degenerative annulus fibrosus are induced or up-regulated through IFNA signalling pathway, such as IFIT1, IFIT2, IFIT3, as well as IGFBP3 and are indicated in pink.

Possible Homo sapiens genes, matched automatically to the figure's text: IFNAR1, IFNAR2, JAK1, TYK2, STAT1, STAT2, IRF9, IGFBP3, IFIT1, IFIT2, IFIT3
